Biosynthesis of AmfS in Streptomyces griseus subsp. griseus NBRC 13350

Organism: Streptomyces griseus subsp. griseus NBRC 13350 (NCBI taxon 455632)
Biosynthetic class: ribosomal, RiPP (RiPP type Lanthipeptide)
Locus: AP009493.1, positions 2822113-2829457
Annotation: completeness unknown, quality questionable.

Compounds
- AmfS: bioactivity: morphogen

Genes, in cluster order
- amfR (SGR_2393, BAG19222.1): transcriptional regulator. predicted role: regulatory
- amfA (SGR_2394, BAG19223.1): membrane translocator. predicted role: transport
- amfB (SGR_2395, BAG19224.1): membrane translocator. predicted role: transport
- amfS (SGR_2396, BAG19225.1): AmfS protein
- amfT (SGR_2397, BAG19226.1): AmfT protein. predicted role: biosynthetic; domains micKC, Pkinase, LANC_like

References: PMID 11844785